4-cymene
Pelophylax nigromaculatus, Comparative Toxicogenomics Database, MeSH C007210

Effects on cell and tissue processes:
- 4-cymene results in decreased positive regulation of neuronal action potential, in Sciatic Nerve (PMID 26038703)
